Curated chemical-gene interactions, Comparative Toxicogenomics Database
Organism: Sus scrofa

Effects on cell and tissue processes:
- [[Dietary Fats co-treated with Sodium Glutamate] affects long-chain fatty acid metabolic process] which results in increased abundance of the compound, in Ileum (PMID 31360149)
- [[Dietary Fats co-treated with Sodium Glutamate] affects long-chain fatty acid metabolic process] which results in increased abundance of the compound, in Cecum (PMID 31360149)
- [Bungarotoxins affects metabolic process] which results in increased abundance of the compound, in Serum (PMID 34343594)

Compound: margaric acid (MeSH C013102)
